Organism: Chlamydia trachomatis serovar L2b (strain UCH-1/proctitis)

Sub-pathway: D-glyceraldehyde 3-phosphate and glycerone phosphate from D-glucose
Step 2 of 4: Glucose-6-phosphate isomerase, gene pgi (CTLon_0630), UniProt B0BC12, EC 5.3.1.9
  alpha-D-glucose 6-phosphate = beta-D-fructose 6-phosphate [RHEA:11816]
  Location: Cytoplasm
  Function: Catalyzes the reversible isomerization of glucose-6-phosphate to fructose-6-phosphate.
  Evidence for the pathway: by sequence model

Sub-pathway: D-glyceraldehyde 3-phosphate from glycerone phosphate
Step 1 of 1: Triosephosphate isomerase, gene tpiA (CTLon_0578), UniProt B0BBW0, EC 5.3.1.1
  D-glyceraldehyde 3-phosphate = dihydroxyacetone phosphate [RHEA:18585]
  Location: Cytoplasm
  Function: Involved in the gluconeogenesis. Catalyzes stereospecifically the conversion of dihydroxyacetone phosphate (DHAP) to D-glyceraldehyde-3-phosphate (G3P).
  Evidence for the pathway: by sequence model

Sub-pathway: pyruvate from D-glyceraldehyde 3-phosphate
Step 2 of 5: Phosphoglycerate kinase, gene pgk (CTLon_0062), UniProt B0BAE8, EC 2.7.2.3
  (2R)-3-phosphoglycerate + ATP = (2R)-3-phospho-glyceroyl phosphate + ADP [RHEA:14801]
  Location: Cytoplasm
  Evidence for the pathway: by sequence model
Step 3 of 5: 2,3-bisphosphoglycerate-dependent phosphoglycerate mutase, gene gpmA (CTLon_0091), UniProt B0BAH7, EC 5.4.2.11
  (2R)-2-phosphoglycerate = (2R)-3-phosphoglycerate [RHEA:15901]
  Evidence for the pathway: by sequence model
Step 4 of 5: Enolase, gene eno (CTLon_0844), UniProt B0BA40, EC 4.2.1.11
  (2R)-2-phosphoglycerate = phosphoenolpyruvate + H2O [RHEA:10164]
  Cofactors: Mg(2+)
  Location: Cytoplasm. Secreted. Cell surface
  Function: Catalyzes the reversible conversion of 2-phosphoglycerate (2-PG) into phosphoenolpyruvate (PEP). It is essential for the degradation of carbohydrates via glycolysis.
  Evidence for the pathway: by sequence model

Pathway: glycolysis (carbohydrate degradation) in Chlamydia trachomatis serovar L2b (strain UCH-1/proctitis).
